iECD_1391: Membrane Lipid Metabolism
Organism: Escherichia coli BL21(DE3)
52 reactions and 15 genes.

1. Acyl-CoA dehydrogenase (butanoyl-CoA) (ACOAD1f), EC 1.3.99.3, 1.3.8.1, 1.3.99.-, 1.3.3.6, 1.3.8.7
   Butanoyl-CoA + Flavin adenine dinucleotide oxidized ⇌ Crotonoyl-CoA + Flavin adenine dinucleotide reduced  (cytosol)
   Genes: fadE [ECD_00216]

2. 3-hydroxyacyl-CoA dehydratase (3-hydroxybutanoyl-CoA) (ECOAH1), EC 4.2.1.150, 4.2.1.17, 4.2.1.55
   (S)-3-Hydroxybutanoyl-CoA ⇌ Crotonoyl-CoA + H2O  (cytosol)
   Genes: fadB [ECD_03737] or yfcX [ECD_02265]

3. Acyl-CoA dehydrogenase (hexanoyl-CoA) (ACOAD2f), EC 1.3.99.3
   Flavin adenine dinucleotide oxidized + Hexanoyl-CoA (n-C6:0CoA) ⇌ Flavin adenine dinucleotide reduced + Trans-Hex-2-enoyl-CoA  (cytosol)
   Genes: fadE [ECD_00216]

4. 3-hydroxyacyl-CoA dehydratase (3-hydroxyhexanoyl-CoA) (ECOAH2), EC 4.2.1.17, 4.2.1.74
   (S)-3-Hydroxyhexanoyl-CoA ⇌ H2O + Trans-Hex-2-enoyl-CoA  (cytosol)
   Genes: fadB [ECD_03737] or yfcX [ECD_02265]

5. Acyl-CoA dehydrogenase (octanoyl-CoA) (ACOAD3f), EC 1.3.99.3, 1.3.99.-, 1.3.3.6, 1.3.8.8, 1.3.8.7
   Flavin adenine dinucleotide oxidized + Octanoyl-CoA (n-C8:0CoA) ⇌ Flavin adenine dinucleotide reduced + Trans-Oct-2-enoyl-CoA  (cytosol)
   Genes: fadE [ECD_00216]

6. 3-hydroxyacyl-CoA dehydratase (3-hydroxyoctanoyl-CoA) (ECOAH3), EC 4.2.1.17, 4.2.1.74
   (S)-3-Hydroxyoctanoyl-CoA ⇌ H2O + Trans-Oct-2-enoyl-CoA  (cytosol)
   Genes: fadB [ECD_03737] or yfcX [ECD_02265]

7. Acyl-CoA dehydrogenase (decanoyl-CoA) (ACOAD4f), EC 1.3.99.3
   Decanoyl-CoA (n-C10:0CoA) + Flavin adenine dinucleotide oxidized ⇌ Trans-Dec-2-enoyl-CoA + Flavin adenine dinucleotide reduced  (cytosol)
   Genes: fadE [ECD_00216]

8. 3-hydroxyacyl-CoA dehydratase (3-hydroxydecanoyl-CoA) (ECOAH4), EC 4.2.1.17, 4.2.1.74
   (S)-3-Hydroxydecanoyl-CoA ⇌ Trans-Dec-2-enoyl-CoA + H2O  (cytosol)
   Genes: fadB [ECD_03737] or yfcX [ECD_02265]

9. Acyl-CoA dehydrogenase (dodecanoyl-CoA) (ACOAD5f), EC 1.3.99.3, 1.3.99.-, 1.3.3.6, 1.3.8.8, 1.3.8.7
   Dodecanoyl-CoA (n-C12:0CoA) + Flavin adenine dinucleotide oxidized ⇌ Trans-Dodec-2-enoyl-CoA + Flavin adenine dinucleotide reduced  (cytosol)
   Genes: fadE [ECD_00216]

10. 3-hydroxyacyl-CoA dehydratase (3-hydroxydodecanoyl-CoA) (ECOAH5), EC 4.2.1.17, 4.2.1.74
   (S)-3-Hydroxydodecanoyl-CoA ⇌ Trans-Dodec-2-enoyl-CoA + H2O  (cytosol)
   Genes: fadB [ECD_03737] or yfcX [ECD_02265]

11. Acyl-CoA dehydrogenase (tetradecanoyl-CoA) (ACOAD6f), EC 1.3.99.3, 1.3.8.9, 1.3.99.-, 1.3.3.6, 1.3.8.8, 1.3.8.7
   Flavin adenine dinucleotide oxidized + Tetradecanoyl-CoA (n-C14:0CoA) ⇌ Flavin adenine dinucleotide reduced + Trans-Tetradec-2-enoyl-CoA  (cytosol)
   Genes: fadE [ECD_00216]

12. 3-cis-2-trans-enoyl-CoA isomerase (CTECOAI6_copy1), EC 5.3.3.8
   Tetradecenoyl-CoA (n-C14:1CoA) ⇌ Trans-Tetradec-2-enoyl-CoA  (cytosol)
   Genes: fadB [ECD_03737]

13. 3-hydroxyacyl-CoA dehydratase (3-hydroxytetradecanoyl-CoA) (ECOAH6), EC 4.2.1.17, 4.2.1.74
   (S)-3-Hydroxytetradecanoyl-CoA ⇌ H2O + Trans-Tetradec-2-enoyl-CoA  (cytosol)
   Genes: fadB [ECD_03737] or yfcX [ECD_02265]

14. Acyl-CoA dehydrogenase (octadecanoyl-CoA) (ACOAD8f)
   Flavin adenine dinucleotide oxidized + Stearoyl-CoA (n-C18:0CoA) ⇌ Flavin adenine dinucleotide reduced + Trans-Octadec-2-enoyl-CoA  (cytosol)
   Genes: fadE [ECD_00216]

15. 3-cis-2-trans-enoyl-CoA isomerase (CTECOAI8_copy1), EC 5.3.3.8
   Octadecenoyl-CoA (n-C18:1CoA) ⇌ Trans-Octadec-2-enoyl-CoA  (cytosol)
   Genes: fadB [ECD_03737]

16. 3-hydroxyacyl-CoA dehydratase (3-hydroxyoctadecanoyl-CoA) (ECOAH8), EC 4.2.1.134, 4.2.1.17
   (S)-3-Hydroxyoctadecanoyl-CoA ⇌ H2O + Trans-Octadec-2-enoyl-CoA  (cytosol)
   Genes: fadB [ECD_03737] or yfcX [ECD_02265]

17. 3-cis-2-trans-enoyl-CoA isomerase (CTECOAI7_copy1), EC 5.3.3.8
   Hexadecenoyl-CoA (n-C16:1CoA) ⇌ Trans-Hexadec-2-enoyl-CoA  (cytosol)
   Genes: fadB [ECD_03737]

18. Acyl-CoA dehydrogenase (hexadecanoyl-CoA) (ACOAD7f), EC 1.3.99.3, 1.3.8.9, 1.3.99.-, 1.3.3.6, 1.3.8.8, 1.3.8.7
   Flavin adenine dinucleotide oxidized + Palmitoyl-CoA (n-C16:0CoA) ⇌ Flavin adenine dinucleotide reduced + Trans-Hexadec-2-enoyl-CoA  (cytosol)
   Genes: fadE [ECD_00216]

19. 3-hydroxyacyl-CoA dehydratase (3-hydroxyhexadecanoyl-CoA) (ECOAH7), EC 4.2.1.17, 4.2.1.74
   (S)-3-Hydroxyhexadecanoyl-CoA ⇌ H2O + Trans-Hexadec-2-enoyl-CoA  (cytosol)
   Genes: fadB [ECD_03737] or yfcX [ECD_02265]

20. 3-cis-2-trans-enoyl-CoA isomerase (CTECOAI7_copy2), EC 5.3.3.8
   Hexadecenoyl-CoA (n-C16:1CoA) → Trans-Hexadec-2-enoyl-CoA  (cytosol)
   Genes: fadB [ECD_03737]

21. 3-cis-2-trans-enoyl-CoA isomerase (CTECOAI6_copy2), EC 5.3.3.8
   Tetradecenoyl-CoA (n-C14:1CoA) → Trans-Tetradec-2-enoyl-CoA  (cytosol)
   Genes: fadB [ECD_03737]

22. 3-cis-2-trans-enoyl-CoA isomerase (CTECOAI8_copy2), EC 5.3.3.8
   Octadecenoyl-CoA (n-C18:1CoA) → Trans-Octadec-2-enoyl-CoA  (cytosol)
   Genes: fadB [ECD_03737]

23. Acetyl-CoA C-acetyltransferase (ACACT1r), EC 2.3.1.9
   2 Acetyl-CoA ⇌ Acetoacetyl-CoA + Coenzyme A  (cytosol)
   Genes: atoB [ECD_02151] or yfcY [ECD_02266] or fadA [ECD_03736]

24. 3-hydroxyacyl-CoA dehydrogenase (acetoacetyl-CoA) (HACD1), EC 1.1.1.35
   Acetoacetyl-CoA + H+ + Nicotinamide adenine dinucleotide - reduced ⇌ (S)-3-Hydroxybutanoyl-CoA + Nicotinamide adenine dinucleotide  (cytosol)
   Genes: fadB [ECD_03737] or yfcX [ECD_02265]

25. 3-hydroxyacyl-CoA dehydrogenase (acetoacetyl-CoA) (HACD1i), EC 1.1.1.35
   (S)-3-Hydroxybutanoyl-CoA + Nicotinamide adenine dinucleotide → Acetoacetyl-CoA + H+ + Nicotinamide adenine dinucleotide - reduced  (cytosol)
   Genes: fadB [ECD_03737] or yfcX [ECD_02265]

26. Acetyl-CoA C-acyltransferase (butanoyl-CoA) (r) (ACACT2r), EC 2.3.1.9, 2.3.1.16
   Acetyl-CoA + Butanoyl-CoA ⇌ 3-Oxohexanoyl-CoA + Coenzyme A  (cytosol)
   Genes: yfcY [ECD_02266] or fadA [ECD_03736]

27. 3-hydroxyacyl-CoA dehydrogenase (3-oxohexanoyl-CoA) (HACD2), EC 1.1.1.35, 1.1.1.211
   3-Oxohexanoyl-CoA + H+ + Nicotinamide adenine dinucleotide - reduced ⇌ (S)-3-Hydroxyhexanoyl-CoA + Nicotinamide adenine dinucleotide  (cytosol)
   Genes: fadB [ECD_03737] or yfcX [ECD_02265]

28. 3-hydroxyacyl-CoA dehydrogenase (3-oxohexanoyl-CoA) (HACD2i), EC 1.1.1.35, 1.1.1.211
   (S)-3-Hydroxyhexanoyl-CoA + Nicotinamide adenine dinucleotide → 3-Oxohexanoyl-CoA + H+ + Nicotinamide adenine dinucleotide - reduced  (cytosol)
   Genes: fadB [ECD_03737] or yfcX [ECD_02265]

29. Acetyl-CoA C-acyltransferase (hexanoyl-CoA) (r) (ACACT3r), EC 2.3.1.9
   Acetyl-CoA + Hexanoyl-CoA (n-C6:0CoA) ⇌ 3-Oxooctanoyl-CoA + Coenzyme A  (cytosol)
   Genes: yfcY [ECD_02266] or fadA [ECD_03736]

30. 3-hydroxyacyl-CoA dehydrogenase (3-oxooctanoyl-CoA) (HACD3), EC 1.1.1.35, 1.1.1.211
   3-Oxooctanoyl-CoA + H+ + Nicotinamide adenine dinucleotide - reduced ⇌ (S)-3-Hydroxyoctanoyl-CoA + Nicotinamide adenine dinucleotide  (cytosol)
   Genes: fadB [ECD_03737] or yfcX [ECD_02265]

31. 3-hydroxyacyl-CoA dehydrogenase (3-oxooctanoyl-CoA) (HACD3i), EC 1.1.1.35, 1.1.1.211
   (S)-3-Hydroxyoctanoyl-CoA + Nicotinamide adenine dinucleotide → 3-Oxooctanoyl-CoA + H+ + Nicotinamide adenine dinucleotide - reduced  (cytosol)
   Genes: yfcX [ECD_02265] or fadB [ECD_03737]

32. Acetyl-CoA C-acyltransferase (octanoyl-CoA) (r) (ACACT4r), EC 2.3.1.9, 2.3.1.16
   Acetyl-CoA + Octanoyl-CoA (n-C8:0CoA) ⇌ 3-Oxodecanoyl-CoA + Coenzyme A  (cytosol)
   Genes: yfcY [ECD_02266] or fadA [ECD_03736]

33. 3-hydroxyacyl-CoA dehydrogenase (3-oxodecanoyl-CoA) (HACD4), EC 1.1.1.35, 1.1.1.211
   3-Oxodecanoyl-CoA + H+ + Nicotinamide adenine dinucleotide - reduced ⇌ (S)-3-Hydroxydecanoyl-CoA + Nicotinamide adenine dinucleotide  (cytosol)
   Genes: fadB [ECD_03737] or yfcX [ECD_02265]

34. 3-hydroxyacyl-CoA dehydrogenase (3-oxodecanoyl-CoA) (HACD4i), EC 1.1.1.35, 1.1.1.211
   (S)-3-Hydroxydecanoyl-CoA + Nicotinamide adenine dinucleotide → 3-Oxodecanoyl-CoA + H+ + Nicotinamide adenine dinucleotide - reduced  (cytosol)
   Genes: fadB [ECD_03737] or yfcX [ECD_02265]

35. Acetyl-CoA C-acyltransferase (decanoyl-CoA) (r) (ACACT5r), EC 2.3.1.9
   Acetyl-CoA + Decanoyl-CoA (n-C10:0CoA) ⇌ 3-Oxododecanoyl-CoA + Coenzyme A  (cytosol)
   Genes: yfcY [ECD_02266] or fadA [ECD_03736]

36. 3-hydroxyacyl-CoA dehydrogenase (3-oxododecanoyl-CoA) (HACD5), EC 1.1.1.35, 1.1.1.211
   3-Oxododecanoyl-CoA + H+ + Nicotinamide adenine dinucleotide - reduced ⇌ (S)-3-Hydroxydodecanoyl-CoA + Nicotinamide adenine dinucleotide  (cytosol)
   Genes: fadB [ECD_03737] or yfcX [ECD_02265]

37. 3-hydroxyacyl-CoA dehydrogenase (3-oxododecanoyl-CoA) (HACD5i), EC 1.1.1.35, 1.1.1.211
   (S)-3-Hydroxydodecanoyl-CoA + Nicotinamide adenine dinucleotide → 3-Oxododecanoyl-CoA + H+ + Nicotinamide adenine dinucleotide - reduced  (cytosol)
   Genes: fadB [ECD_03737] or yfcX [ECD_02265]

38. Acetyl-CoA C-acyltransferase (dodecanoyl-CoA) (r) (ACACT6r), EC 2.3.1.9, 2.3.1.16
   Acetyl-CoA + Dodecanoyl-CoA (n-C12:0CoA) ⇌ 3-Oxotetradecanoyl-CoA + Coenzyme A  (cytosol)
   Genes: yfcY [ECD_02266] or fadA [ECD_03736]

39. 3-hydroxyacyl-CoA dehydrogenase (3-oxotetradecanoyl-CoA) (HACD6), EC 1.1.1.35, 1.1.1.211
   3-Oxotetradecanoyl-CoA + H+ + Nicotinamide adenine dinucleotide - reduced ⇌ (S)-3-Hydroxytetradecanoyl-CoA + Nicotinamide adenine dinucleotide  (cytosol)
   Genes: fadB [ECD_03737] or yfcX [ECD_02265]

40. 3-hydroxyacyl-CoA dehydrogenase (3-oxotetradecanoyl-CoA) (HACD6i), EC 1.1.1.35, 1.1.1.211
   (S)-3-Hydroxytetradecanoyl-CoA + Nicotinamide adenine dinucleotide → 3-Oxotetradecanoyl-CoA + H+ + Nicotinamide adenine dinucleotide - reduced  (cytosol)
   Genes: fadB [ECD_03737] or yfcX [ECD_02265]

41. Acetyl-CoA C-acyltransferase (tetradecanoyl-CoA) (r) (ACACT7r), EC 2.3.1.9, 2.3.1.16, 2.3.1.155
   Acetyl-CoA + Tetradecanoyl-CoA (n-C14:0CoA) ⇌ 3-Oxohexadecanoyl-CoA + Coenzyme A  (cytosol)
   Genes: yfcY [ECD_02266] or fadA [ECD_03736]

42. 3-hydroxyacyl-CoA dehydrogenase (3-oxohexadecanoyl-CoA) (HACD7), EC 1.1.1.35, 1.1.1.211
   3-Oxohexadecanoyl-CoA + H+ + Nicotinamide adenine dinucleotide - reduced ⇌ (S)-3-Hydroxyhexadecanoyl-CoA + Nicotinamide adenine dinucleotide  (cytosol)
   Genes: fadB [ECD_03737] or yfcX [ECD_02265]

43. 3-hydroxyacyl-CoA dehydrogenase (3-oxohexadecanoyl-CoA) (HACD7i), EC 1.1.1.35, 1.1.1.211
   (S)-3-Hydroxyhexadecanoyl-CoA + Nicotinamide adenine dinucleotide → 3-Oxohexadecanoyl-CoA + H+ + Nicotinamide adenine dinucleotide - reduced  (cytosol)
   Genes: fadB [ECD_03737] or yfcX [ECD_02265]

44. Acetyl-CoA acyltransferase (hexadecanoyl-CoA), (r) (ACACT8r)
   3-Oxooctadecanoyl-CoA + Coenzyme A ⇌ Acetyl-CoA + Palmitoyl-CoA (n-C16:0CoA)  (cytosol)
   Genes: yfcY [ECD_02266] or fadA [ECD_03736]

45. Acetyl-CoA carboxylase (ACCOAC), EC 6.4.1.2
   Acetyl-CoA + ATP + Bicarbonate → ADP + H+ + Malonyl CoA + Phosphate  (cytosol)
   Genes: accA [ECD_00183] and accD [ECD_02241] and accB [ECD_03113] and accC [ECD_03114]

46. Malonyl-CoA-ACP transacylase (MCOATA), EC 2.3.1.85, 2.3.1.86, 2.3.1.0, 2.3.1.39, 2.3.1.-
   Acyl carrier protein + Malonyl CoA ⇌ Coenzyme A + Malonyl-[acyl-carrier protein]  (cytosol)
   Genes: acpP [ECD_01090] and fabD [ECD_01088]

47. Beta-ketoacyl-ACP synthase (KAS14), EC 2.3.1.180, 2.3.1.85, 2.3.1.86, 2.3.1.179, 2.3.1.-, 2.3.1.41
   Acetyl-ACP + H+ + Malonyl-[acyl-carrier protein] → Acyl carrier protein + Acetoacetyl-ACP + CO2  (cytosol)
   Genes: fabB [ECD_02248] or fabF [ECD_01091]

48. Acetyl-CoA ACP transacylase (ACOATA), EC 2.3.1.180, 2.3.1.85, 2.3.1.86, 2.3.1.179, 2.3.1.-, 2.3.1.38, 2.3.1.41
   Acyl carrier protein + Acetyl-CoA ⇌ Acetyl-ACP + Coenzyme A  (cytosol)
   Genes: acpP [ECD_01090] and fabH [ECD_01087]

49. Beta-ketoacyl-ACP synthase (2) (KAS15), EC 2.3.1.180
   Acetyl-CoA + H+ + Malonyl-[acyl-carrier protein] → Acetoacetyl-ACP + CO2 + Coenzyme A  (cytosol)
   Genes: fabH [ECD_01087]

50. Malonyl-ACP decarboxylase (MACPD), EC 4.1.1.87
   H+ + Malonyl-[acyl-carrier protein] → Acetyl-ACP + CO2  (cytosol)
   Genes: fabB [ECD_02248]

51. 3-hydroxyacyl-CoA dehydrogenase (3-oxooctadecanoyl-CoA), peroxisomal (HACD8), EC 1.1.1.35
   3-Oxooctadecanoyl-CoA + H+ + Nicotinamide adenine dinucleotide - reduced ⇌ (S)-3-Hydroxyoctadecanoyl-CoA + Nicotinamide adenine dinucleotide  (cytosol)
   Genes: fadB [ECD_03737] or yfcX [ECD_02265]

52. 3-hydroxyacyl-CoA dehydrogenase (3-oxooctadecanoyl-CoA) (HACD8i), EC 1.1.1.35
   (S)-3-Hydroxyoctadecanoyl-CoA + Nicotinamide adenine dinucleotide → 3-Oxooctadecanoyl-CoA + H+ + Nicotinamide adenine dinucleotide - reduced  (cytosol)
   Genes: fadB [ECD_03737] or yfcX [ECD_02265]